A lipid-related gene of Arabidopsis thaliana (LIPID MAPS Proteome Database).

EC Number: 2.5.1.-
Catalytic Activity: (2E,6E)-farnesyl diphosphate + isopentenyl diphosphate = diphosphate + geranylgeranyl diphosphate.
Catalytic Activity: Dimethylallyl diphosphate + isopentenyl diphosphate = diphosphate + geranyl diphosphate.
Catalytic Activity: Geranyl diphosphate + isopentenyl diphosphate = diphosphate + (2E,6E)-farnesyl diphosphate.
Cofactor: Name=Mg(2+); Xref=ChEBI:CHEBI:18420; Evidence={ECO:0000250}; Note=Binds 3 Mg(2+) ions per subunit. {ECO:0000250};
Function: Catalyzes the trans-addition of the three molecules of IPP onto DMAPP to form geranylgeranyl pyrophosphate. {ECO:0000250}.
Pathway: Isoprenoid biosynthesis; farnesyl diphosphate biosynthesis; farnesyl diphosphate from geranyl diphosphate and isopentenyl diphosphate: step 1/1.
Pathway: Isoprenoid biosynthesis; geranyl diphosphate biosynthesis; geranyl diphosphate from dimethylallyl diphosphate and isopentenyl diphosphate: step 1/1.
Pathway: Isoprenoid biosynthesis; geranylgeranyl diphosphate biosynthesis; geranylgeranyl diphosphate from farnesyl diphosphate and isopentenyl diphosphate: step 1/1.
Similarity: Belongs to the FPP/GGPP synthase family. {ECO:0000305}.
Subcellular Location: Plastid, chloroplast {ECO:0000305}.
Subunit: Monomer. {ECO:0000250}.
KEGG pathways: Biosynthesis of secondary metabolites; Metabolic pathways; Terpenoid backbone biosynthesis
GO function: dimethylallyltranstransferase activity (IEA); farnesyltranstransferase activity (IEA); geranyltranstransferase activity (IEA); metal ion binding (IEA)
GO process: carotenoid biosynthetic process (IEA); farnesyl diphosphate biosynthetic process (IEA); geranyl diphosphate biosynthetic process (IEA); geranylgeranyl diphosphate biosynthetic process (IEA)
GO component: chloroplast (IEA)
Domains: Isoprenoid synthase domain; Polyprenyl synthetase; Polyprenyl synthetase-related

Name of this entry: AT2G18620, geranylgeranyl pyrophosphate synthase 7 (Arabidopsis thaliana).